RHEA:57024: apulose-4-phosphate transketolase

Enzyme classification: EC 2.2.1.13, apulose-4-phosphate transketolase
Equation: apulose 4-phosphate + D-glyceraldehyde 3-phosphate = D-xylulose 5-phosphate + dihydroxyacetone phosphate
Left side:
- apulose 4-phosphate [apulose 4-phosphate(2−)]: CHEBI:141351; formula C5H9O8P, charge -2; SMILES O=C(CO)C(O)(CO)COP(=O)([O-])[O-]
- D-glyceraldehyde 3-phosphate [D-glyceraldehyde 3-phosphate(2−)]: CHEBI:59776; formula C3H5O6P, charge -2; SMILES O=C[C@H](O)COP(=O)([O-])[O-]
Right side:
- D-xylulose 5-phosphate [D-xylulose 5-phosphate(2−)]: CHEBI:57737; formula C5H9O8P, charge -2; SMILES O=C(CO)[C@@H](O)[C@H](O)COP(=O)([O-])[O-]
- dihydroxyacetone phosphate [glycerone phosphate(2−)]: CHEBI:57642; formula C3H5O6P, charge -2; SMILES O=C(CO)COP(=O)([O-])[O-]
Reaction SMILES (left to right): O=C(CO)C(O)(CO)COP(=O)([O-])[O-].[H]C(=O)[C@H](O)COP(=O)([O-])[O-]>>O=C(CO)[C@@H](O)[C@H](O)COP(=O)([O-])[O-].O=C(CO)COP(=O)([O-])[O-]
Status: approved, chemically balanced.
Cross-references: MetaCyc RXN-20930

Enzymes curated in Swiss-Prot (4 proteins, 2 organisms):
- Actinobacillus succinogenes (strain ATCC 55618 / DSM 22257 / CCUG 43843 / 130Z): aptB, Apulose-4-phosphate transketolase subunit B (A6VKQ3; experimental; PMID:29867142); aptA, Apulose-4-phosphate transketolase subunit A (A6VKQ4; experimental; PMID:29867142)
- Phocaeicola vulgatus (strain ATCC 8482 / DSM 1447 / JCM 5826 / CCUG 4940 / NBRC 14291 / NCTC 11154) (Bacteroides vulgatus): aptB, Apulose-4-phosphate transketolase subunit B (A6KXB3; experimental; PMID:29867142); aptA, Apulose-4-phosphate transketolase subunit A (A6KXB4; experimental; PMID:29867142)

Literature: PMID:29867142
